MNXR180241: TR_met417_c_p

Reaction: chlorophyll a (MNXM1108239) [side 1] = chlorophyll a (MNXM1108239) [side 2]
Mass and charge balanced. Transport between compartments.
Compounds:
- chlorophyll a (MNXM1108239; chebi:18230), C55H72MgN4O5, charge 0, SMILES C=CC1=C2C=C3C(C)=C(CC)C4=[N+]3[Mg-2]35N2C(=C1C)C=C1[C@@H](C)[C@H](CCC(=O)OC/C=C(\C)CCC[C@H](C)CCC[C@H](C)CCCC(C)C)C(=[N+]13)C1=C2C(=C(C)C(=C4)N25)C(=O)[C@@H]1C(=O)OC

The same reaction in each source database:
- ModelSEED rxn32951 (TR_met417_c_p): Chlorophyll a [inside] = Chlorophyll a [outside]
